Lee2003 - Roles of APC and Axin in Wnt Pathway (without regulatory loop) (BioModels BIOMD0000000658)

Organism: Xenopus
Publication: PMID 14551908
Annotated as: KEGG xla04310

Lee2003 - Roles of APC and Axin in Wnt Pathway (without regulatory loop)
This model is described in the article:
The roles of APC and Axin derived from experimental and theoretical analysis of the Wnt pathway.
Lee E, Salic A, Krüger R, Heinrich R, Kirschner MW.
PLoS Biol. 2003 Oct; 1(1): E10
Abstract:
Wnt signaling plays an important role in both oncogenesis and development. Activation of the Wnt pathway results in stabilization of the transcriptional coactivator beta-catenin. Recent studies have demonstrated that axin, which coordinates beta-catenin degradation, is itself degraded. Although the key molecules required for transducing a Wnt signal have been identified, a quantitative understanding of this pathway has been lacking. We have developed a mathematical model for the canonical Wnt pathway that describes the interactions among the core components: Wnt, Frizzled, Dishevelled, GSK3beta, APC, axin, beta-catenin, and TCF. Using a system of differential equations, the model incorporates the kinetics of protein-protein interactions, protein synthesis/degradation, and phosphorylation/dephosphorylation. We initially defined a reference state of kinetic, thermodynamic, and flux data from experiments using Xenopus extracts. Predictions based on the analysis of the reference state were used iteratively to develop a more refined model from which we analyzed the effects of prolonged and transient Wnt stimulation on beta-catenin and axin turnover. We predict several unusual features of the Wnt pathway, some of which we tested experimentally. An insight from our model, which we confirmed experimentally, is that the two scaffold proteins axin and APC promote the formation of degradation complexes in very different ways. We can also explain the importance of axin degradation in amplifying and sharpening the Wnt signal, and we show that the dependence of axin degradation on APC is an essential part of an unappreciated regulatory loop that prevents the accumulation of beta-catenin at decreased APC concentrations. By applying control analysis to our mathematical model, we demonstrate the modular design, sensitivity, and robustness of the Wnt pathway and derive an explicit expression for tumor suppression and oncogenicity.

Compartments: Cytoplasm (size 1) FMA:66835; Nucleus (size 1) GO:0005634

Species
- Dsh_i [Cytoplasm]: initial 100; UniProt P51142 dvl2
- Dsh_a [Cytoplasm]: initial 0; UniProt P51142 dvl2
- APC*/axin*/GSK3 [Cytoplasm]: symbol APC__axin__GSK3; initial 0.00966; UniProt Q9YGY0 axin1; UniProt P70039 apc; UniProt Q91757 gsk3b
- APC/axin/GSK3 [Cytoplasm]: symbol APC_axin_GSK3; initial 0.00483; UniProt Q9YGY0 axin1; UniProt Q91757 gsk3b; UniProt P70039 apc
- GSK3 [Cytoplasm]: initial 50; UniProt Q91757 gsk3b
- APC/axin [Cytoplasm]: symbol APC_axin; initial 0.00098065; UniProt Q9YGY0 axin1; UniProt P70039 apc
- APC [Cytoplasm]: initial 98; UniProt P70039 apc
- B_catenin/APC*/axin*/GSK3 [Cytoplasm]: symbol B_catenin_APC__axin__GSK3; initial 0.00202; UniProt P70039 apc; UniProt P26233 ctnnb1; UniProt Q9YGY0 axin1; UniProt Q91757 gsk3b
- B_catenin*/APC*/axin*/GSK3 [Cytoplasm]: symbol B_catenin__APC__axin__GSK3; initial 0.00202; UniProt Q9YGY0 axin1; UniProt P26233 ctnnb1; UniProt P70039 apc; UniProt Q91757 gsk3b
- B_catenin* [Cytoplasm]: symbol B_catenin; initial 1; UniProt P26233 ctnnb1
- B_catenin [Nucleus]: symbol B_catenin_0; initial 25.1; UniProt P26233 ctnnb1
- Axin [Cytoplasm]: initial 0.000493; UniProt Q9YGY0 axin1
- TCF [Nucleus]: initial 8.17; CHEBI:30956
- B_catenin/TCF [Nucleus]: symbol B_catenin_TCF; initial 6.83; CHEBI:30956; UniProt P26233 ctnnb1
- B_catenin/APC [Cytoplasm]: symbol B_catenin_APC; initial 2.05; UniProt P26233 ctnnb1; UniProt P70039 apc
- W [Cytoplasm]: initial 0; fixed

Reactions
1. v1: Dsh_i [Cytoplasm] => Dsh_a [Cytoplasm]
   modifier: W [Cytoplasm] (raises the rate)
   rate = Cytoplasm * function_for_v1(k1, Dsh_i, W)
2. v2: Dsh_a [Cytoplasm] => Dsh_i [Cytoplasm]
   rate = Cytoplasm * k2 * Dsh_a
3. v3: APC/axin/GSK3 [Cytoplasm] => GSK3 [Cytoplasm] + APC/axin [Cytoplasm]
   modifier: Dsh_a [Cytoplasm] (raises the rate)
   rate = Cytoplasm * function_for_v3(k3, Dsh_a, APC_axin_GSK3)
4. v4: APC/axin/GSK3 [Cytoplasm] => APC*/axin*/GSK3 [Cytoplasm]
   rate = Cytoplasm * k4 * APC_axin_GSK3
   GO:0016310
5. v5: APC*/axin*/GSK3 [Cytoplasm] => APC/axin/GSK3 [Cytoplasm]
   rate = Cytoplasm * k5 * APC__axin__GSK3
   GO:0016311
6. v6: GSK3 [Cytoplasm] + APC/axin [Cytoplasm] <=> APC/axin/GSK3 [Cytoplasm]
   rate = Cytoplasm * (k6 * GSK3 * APC_axin - k_6 * APC_axin_GSK3)
7. v7: APC [Cytoplasm] + Axin [Cytoplasm] <=> APC/axin [Cytoplasm]
   rate = Cytoplasm * (k7 * APC * Axin - k_7 * APC_axin)
8. v8: APC*/axin*/GSK3 [Cytoplasm] + B_catenin [Nucleus] <=> B_catenin/APC*/axin*/GSK3 [Cytoplasm]
   rate = k8 * APC__axin__GSK3 * B_catenin_0 - k_8 * B_catenin_APC__axin__GSK3
9. v9: B_catenin/APC*/axin*/GSK3 [Cytoplasm] => B_catenin*/APC*/axin*/GSK3 [Cytoplasm]
   rate = Cytoplasm * k9 * B_catenin_APC__axin__GSK3
   GO:0016310
10. v10: B_catenin*/APC*/axin*/GSK3 [Cytoplasm] => B_catenin* [Cytoplasm] + APC*/axin*/GSK3 [Cytoplasm]
   rate = Cytoplasm * k10 * B_catenin__APC__axin__GSK3
11. v11: B_catenin* [Cytoplasm] => (nothing)
   rate = Cytoplasm * k11 * B_catenin
12. v12: (nothing) => B_catenin [Nucleus]
   rate = Nucleus * Constant_flux__irreversible(k12)
13. v13: B_catenin [Nucleus] => (nothing)
   rate = Nucleus * k13 * B_catenin_0
14. v14: (nothing) => Axin [Cytoplasm]
   rate = Cytoplasm * Constant_flux__irreversible(k14)
15. v15: Axin [Cytoplasm] => (nothing)
   rate = Cytoplasm * k15 * Axin
16. v16: B_catenin [Nucleus] + TCF [Nucleus] <=> B_catenin/TCF [Nucleus]
   rate = Nucleus * (k16 * B_catenin_0 * TCF - k_16 * B_catenin_TCF)
17. v17: APC [Cytoplasm] + B_catenin [Nucleus] <=> B_catenin/APC [Cytoplasm]
   rate = k17 * APC * B_catenin_0 - k_17 * B_catenin_APC

Rules and equations
- Total_B_Catenin = B_catenin_APC__axin__GSK3 + B_catenin__APC__axin__GSK3 + B_catenin + B_catenin_0 + B_catenin_TCF + B_catenin_APC
- Total_Axin = APC__axin__GSK3 + APC_axin_GSK3 + APC_axin + B_catenin_APC__axin__GSK3 + B_catenin__APC__axin__GSK3 + Axin
- k_16 = k16 * K_16
- k_7 = k7 * K_7
- k_17 = k17 * K_17
- k_8 = k8 * K_8
- W = {0 if time < t0; otherwise exp((-1) * lambda * (time - t0))}

Functions
- Constant_flux__irreversible(v) = v
- function_for_v1(k1, x1, W) = k1 * x1 * W
- function_for_v3(k3, x2, x4) = k3 * x2 * x4

Parameters
k1 = 0.182; k2 = 0.0182; k3 = 0.05; k4 = 0.267; k5 = 0.133; k6 = 0.0909; k_6 = 0.909; k7 = 500; k8 = 500; k9 = 206; k10 = 206; k11 = 0.417
k12 = 0.423; k13 = 0.000257; k14 = 8.22e-05; k15 = 0.167; k16 = 500; k17 = 500; K_7 = 50; K_8 = 120; K_16 = 30; K_17 = 1200; lambda = 0.05; t0 = 40
Dsh0 = 100

Initial assignments
- Dsh_i = Dsh0 - Dsh_a